# Glyceraldehyde-3-phosphate dehydrogenase
Organism: Homo sapiens
Source: UniProt family, family

Members (2):
- GAPDH, GAPDHS